Organism: Homo sapiens
Category: Metabolite Pathway / Drug Action

Summary:
Verapamil, known as the brand names Calan, Isoptin, Tarka, and Verelan, is a non-dihydropyridine calcium channel blocker used in the treatment of angina, arrhythmia, and hypertension. It is used for the treament of vasopastic angina, unstable angina, chronic stable angina, treat hypertension, for the prophylaxis of repetitive paroxysmal supraventricular tachycardia,and atrial fibrillation or atrial flutter in combination with digoxin. It is normally given intravenously, so it has a rapid release with a short duration of action. Verapamil acts on smooth muscles and cardiac muscles. Excitation of cardiac muscle involves the activation of a slow calcium inward current that is induced by L-type slow calcium channels, which are voltage-sensitive, ion-selective channels associated with a high activation threshold and slow inactivation profile. L-type calcium channels are the main current responsible for the late phase of the pacemaker potential. Activation of L-type calcium channels allows the influx of calcium ions into the muscles upon depolarization and excitation of the channel. This is essential for the propogation of action potentials in the myocytes necessary for the contraction of the muscle tissue and the heart's electrical pacemaker activity. It is proposed that this cation influx may also trigger the release of additional calcium ions from intracellular storage sites. Electrical activity through the AV node is responsible for determining heart rate. This activity is dependent on calcium influx through L-type calcium channels. Therefore, the inhibition of L-type calcium channels, by verapamil, decreases the influx of calcium, which prolongs the refractory period of the AV node and slows conduction. This slows and controls the heart rate. Verapamil's mechanism of action in the treatment of cluster headaches is unclear, but is thought to be involved with its effect on calcium channels.

Proteins:
Voltage-dependent P/Q-type calcium channel subunit alpha-1A (CACNA1A, O00555); Voltage-dependent L-type calcium channel subunit beta-1 (CACNB1, Q02641); Ryanodine receptor 2 (RYR2, Q92736); Tropomyosin alpha-1 chain (TPM1, P09493); Tropomyosin beta chain (TPM2, P07951); Potassium voltage-gated channel subfamily D member 3 (KCND3, Q9UK17); Kv channel-interacting protein 2 (KCNIP2, Q9NS61); Potassium voltage-gated channel subfamily E member 2 (KCNE2, Q9Y6J6); Potassium voltage-gated channel subfamily H member 2 (KCNH2, Q12809); Putative Dol-P-Glc:Glc(2)Man(9)GlcNAc(2)-PP-Dol alpha-1,2-glucosyltransferase (ALG10B, Q5I7T1); Potassium voltage-gated channel subfamily KQT member 1 (KCNQ1, P51787); Potassium voltage-gated channel subfamily E member 1 (KCNE1, P15382); ATP-binding cassette sub-family C member 8 (ABCC8, Q09428); ATP-sensitive inward rectifier potassium channel 8 (KCNJ8, Q15842); ATP-sensitive inward rectifier potassium channel 11 (KCNJ11, Q14654); ATP-binding cassette sub-family C member 9 (ABCC9, O60706); Inward rectifier potassium channel 2 (KCNJ2, P63252); Inward rectifier potassium channel 4 (KCNJ4, P48050); Potassium voltage-gated channel subfamily A member 5 (KCNA5, P22460); Disks large homolog 1 (DLG1, Q12959); G protein-activated inward rectifier potassium channel 1 (KCNJ3, P48549); G protein-activated inward rectifier potassium channel 4 (KCNJ5, P48544); Potassium channel subfamily K member 1 (KCNK1, O00180); Potassium/sodium hyperpolarization-activated cyclic nucleotide-gated channel 4 (HCN4, Q9Y3Q4); Voltage-dependent T-type calcium channel subunit alpha-1H (CACNA1H, O95180); Voltage-dependent T-type calcium channel subunit alpha-1G (CACNA1G, O43497); Sodium channel protein type 5 subunit alpha (SCN5A, Q14524); cAMP-dependent protein kinase catalytic subunit alpha (PRKACA, P17612); Voltage-dependent calcium channel subunit alpha-2/delta-2 (CACNA2D2, Q9NY47); cAMP-dependent protein kinase type I-alpha regulatory subunit (PRKAR1A, P10644)

Compounds and other labels in the diagram:
Calcium; Potassium; Sodium; Troponin; Verapamil

References:
PMID 29126136, PMID 15286207, PMID 9846638, PMID 15880143, PMID 19125880, PMID 25966690, PMID 3417683, PMID 3357795, PMID 2789520, PMID 2843813, PMID 14702039

Pathway: Verapamil Calcium Channel Cardiac Muscle Relaxation Action Pathway (SMP0126428, PW128026)